Pathway figure: iSO595 is an updated reconstruction of Prochlorococcus marinus MED4, featuring a complete Entner–Doudoroff pathway, rewired glycogen metabolism and increased coverage of the genome
Paper: Dynamic Allocation of Carbon Storage and Nutrient-Dependent Exudation in a Revised Genome-Scale Model of Prochlorococcus. Shany Ofaim, et al. Front Genet. 2021;12:586293. PMC7900632, FIGURE 1

Caption: iSO595 is an updated reconstruction of Prochlorococcus marinus MED4, featuring a complete Entner–Doudoroff pathway, rewired glycogen metabolism and increased coverage of the genome. The central panel is a simplified illustration covering the most relevant metabolic features. (A) To simulate the natural environmental constraints experienced by Prochlorococcus we use “Push-FBA”: Light and bicarbonate uptake are given a fixed flux independent of growth rate. This contrasts standard FBA where light and bicarbonate would be “pulled” in by the demand needed to support maximal growth rate up to a given bound. (B) We rewired the glycogen metabolism in iSO595 to study the dynamic allocation the dynamic allocation of glycogen. (C) Additionally, we implemented dynamic light conditions and light absorption in COMETS to simulate the growth of P. marinus during the diel cycle. (D) iSO595 has increased coverage both in terms of genes, reactions and metabolites compared to its ancestor iJC568.
